# Autosomal Recessive Parkinsonism
Organism: Homo sapiens
Source: DisGeNet, disease

Members (27):
1. ALDH1A1, ALDH1A2, ATP13A2, ATP1A3, DCTN1, DDC, DRD2, GBA1, GDNF, GSR, HTRA2, LRRK2, MAPT, NGF, PARK7, PARP1, PDYN, PINK1, POLG, PRKCD, PRKN, PRKRA, PRL, SLC18A2, SLC30A10, SNCA, TH